Nme1: innate immunity interactions
Curated in InnateDB. Organism: Mus musculus.

RORA physically associates with Nme1 (physical association). two hybrid, PMID 8858107